Regulog: CadR-PbrR - Pasteurellales
Species: Pasteurellales
Database: RegPrecise 3
Biological process: Lead resistance; Cadmium resistance
Effector: Lead ion, (Pb2+); Cadmium, ion (Cd2+)
Regulator family: MerR
Regulator type: Transcription factor
Regulation mode: activator
Genomes: Mannheimia succiniciproducens MBEL55E (1 genes); Haemophilus somnus 2336 (1 genes); Pasteurella multocida subsp. multocida str. Pm70 (1 genes); Haemophilus parasuis SH0165 (1 genes)
Most common sites: ACCCTGTAATGACTACGGAGT, AGTCTGTAGTAGCTACGGAGT

Regulated gene orthologs, most conserved first:
- czcD (Co/Zn/Cd efflux protein): 4 of 4 genomes (MS1434, HSM_1740, PM1942, HAPS_1831)
